malic acid
Rattus norvegicus, Comparative Toxicogenomics Database, MeSH C030298

Effects on cell and tissue processes:
- Clomipramine affects the reaction [[Glutamic Acid co-treated with malic acid] affects ADP metabolic process], in Liver, Mitochondria (PMID 37217012)
- [Clomipramine affects the reaction [[Glutamic Acid co-treated with malic acid] affects ADP metabolic process]] which results in decreased abundance of Adenosine Diphosphate, in Liver, Mitochondria (PMID 37217012)
- [Glutamic Acid co-treated with malic acid] affects ADP metabolic process, in Liver, Mitochondria (PMID 37217012)
- Clomipramine affects the reaction [[Glutamic Acid co-treated with malic acid] affects AMP metabolic process], in Liver, Mitochondria (PMID 37217012)
- [Clomipramine affects the reaction [[Glutamic Acid co-treated with malic acid] affects AMP metabolic process]] which results in increased abundance of Adenosine Monophosphate, in Liver, Mitochondria (PMID 37217012)
- [Glutamic Acid co-treated with malic acid] affects AMP metabolic process, in Liver, Mitochondria (PMID 37217012)
- [Myristic Acid co-treated with Glutamic Acid co-treated with malic acid] results in decreased ATP biosynthetic process, in Muscle, Skeletal, Mitochondria (PMID 31629068)
- [[Myristic Acid co-treated with Glutamic Acid co-treated with malic acid] results in decreased ATP biosynthetic process] which results in decreased abundance of Adenosine Triphosphate, in Muscle, Skeletal, Mitochondria (PMID 31629068)
- [oligomycin A co-treated with Glutamic Acid co-treated with malic acid] results in decreased ATP biosynthetic process, in Muscle, Skeletal, Mitochondria (PMID 31629068)
- [[oligomycin A co-treated with Glutamic Acid co-treated with malic acid] results in decreased ATP biosynthetic process] which results in decreased abundance of Adenosine Triphosphate, in Muscle, Skeletal, Mitochondria (PMID 31629068)
- Clomipramine affects the reaction [[Glutamic Acid co-treated with malic acid] affects ATP metabolic process], in Liver, Mitochondria (PMID 37217012)
- [Clomipramine affects the reaction [[Glutamic Acid co-treated with malic acid] affects ATP metabolic process]] which results in decreased abundance of Adenosine Triphosphate, in Liver, Mitochondria (PMID 37217012)
- [Glutamic Acid co-treated with malic acid] affects ATP metabolic process, in Liver, Mitochondria (PMID 37217012)
- [Benzo(a)pyrene affects carboxylic acid metabolic process] which results in increased abundance of malic acid, in Lung (PMID 36736873)
- [Indomethacin affects carboxylic acid metabolic process] which results in increased abundance of malic acid, in Liver (PMID 36868495)
- Clomipramine affects the reaction [[Glucose co-treated with malic acid] results in increased cellular respiration], in Hepatocytes, Cells, Cultured (PMID 37217012)
- Clomipramine inhibits the reaction [[Glutamic Acid co-treated with malic acid] results in increased cellular respiration], in Liver, Mitochondria (PMID 37217012)
- [Glucose co-treated with malic acid] results in increased cellular respiration, in Hepatocytes, Cells, Cultured (PMID 37217012)
- [Glutamic Acid co-treated with malic acid] results in increased cellular respiration, in Liver, Mitochondria (PMID 37217012)
- [Myristic Acid co-treated with Glutamic Acid co-treated with malic acid co-treated with Adenosine Diphosphate] results in decreased cellular respiration, in Muscle, Skeletal, Mitochondria (PMID 31629068)
- [Myristic Acid co-treated with Glutamic Acid co-treated with malic acid co-treated with Carbonyl Cyanide m-Chlorophenyl Hydrazone] results in decreased cellular respiration, in Muscle, Skeletal, Mitochondria (PMID 31629068)
- [Myristic Acid co-treated with Glutamic Acid co-treated with malic acid co-treated with oligomycin A] results in increased cellular respiration, in Muscle, Skeletal, Mitochondria (PMID 31629068)
- [Myristic Acid co-treated with Pyruvic Acid co-treated with malic acid co-treated with Adenosine Diphosphate] results in decreased cellular respiration, in Muscle, Skeletal, Mitochondria (PMID 31629068)
- [Myristic Acid co-treated with Pyruvic Acid co-treated with malic acid co-treated with Carbonyl Cyanide m-Chlorophenyl Hydrazone] results in decreased cellular respiration, in Muscle, Skeletal, Mitochondria (PMID 31629068)
- [colistinmethanesulfonic acid affects malate metabolic process] which results in decreased abundance of malic acid, in Kidney (PMID 35189178)
- [colistinmethanesulfonic acid affects malate metabolic process] which results in increased abundance of malic acid, in Liver (PMID 35189178)
- Cyclosporine inhibits the reaction [[Myristic Acid co-treated with Glutamic Acid co-treated with malic acid] affects mitochondrial calcium ion homeostasis], in Muscle, Skeletal, Mitochondria (PMID 31629068)
- [Myristic Acid co-treated with Glutamic Acid co-treated with malic acid] affects mitochondrial calcium ion homeostasis, in Muscle, Skeletal, Mitochondria (PMID 31629068)
- Calcium promotes the reaction [[Myristic Acid co-treated with Glutamic Acid co-treated with malic acid] affects regulation of mitochondrial membrane potential], in Muscle, Skeletal, Mitochondria (PMID 31629068)
- carboxyatractyloside inhibits the reaction [[Myristic Acid co-treated with Glutamic Acid co-treated with malic acid] affects regulation of mitochondrial membrane potential], in Muscle, Skeletal, Mitochondria (PMID 31629068)
- [Cyclosporine co-treated with Adenosine Diphosphate] inhibits the reaction [Calcium promotes the reaction [[Myristic Acid co-treated with Glutamic Acid co-treated with malic acid] affects regulation of mitochondrial membrane potential]], in Muscle, Skeletal, Mitochondria (PMID 31629068)
- [Myristic Acid co-treated with Glutamic Acid co-treated with malic acid] affects regulation of mitochondrial membrane potential, in Muscle, Skeletal, Mitochondria (PMID 31629068)
- [Myristic Acid co-treated with Pyruvic Acid co-treated with malic acid] affects regulation of mitochondrial membrane potential, in Muscle, Skeletal, Mitochondria (PMID 31629068)
- Ruthenium Red inhibits the reaction [Calcium promotes the reaction [[Myristic Acid co-treated with Glutamic Acid co-treated with malic acid] affects regulation of mitochondrial membrane potential]], in Muscle, Skeletal, Mitochondria (PMID 31629068)
- [methylmercuric chloride affects sensory processing] which results in increased abundance of malic acid, in Feces (PMID 31918252)
- [furan affects tricarboxylic acid cycle] which results in increased abundance of malic acid, in Liver (PMID 27402187)
